Regulon: RME1 regulon (part 2 of 3)
Species: Candida albicans SC5314
Database: YEASTRACT+
Systematic name: C1_07330W_A
Product: Rme1p
Targets: 5069 genes: 0 with DNA binding evidence, 5069 with expression evidence, 0 with both
Sign: positive means that the factor raises the gene's expression

SNU13, C3_04510W_A, C3_04540C_A, C3_04590W_A, C3_04620C_A, C3_04690C_A, C3_05140C_A, C3_05150W_A, C3_05160C_A, C3_05320W_A, C3_05450C_A, C3_05460W_A, C3_05540C_A, C3_05860C_A, C3_05880C_A, C3_05900W_A, C3_05950W_A, C3_05990C_A, C3_06050C_A, C3_06160C_A, C3_06240C_A, C3_06260C_A, C3_06370C_A, C3_06390W_A, C3_06400C_A,
C3_06410C_A, C3_06420C_A, C3_06440W_A, C3_06640W_A, C3_06670C_A, C3_06700C_A, C3_06740W_A, C3_06760W_A, C3_06830C_A, C3_07110W_A, C3_07130W_A, C3_07140C_A, DRS2, C3_07290W_A, C3_07370W_A, C3_07390C_A, C3_07400W_A, C3_07420W_A, C3_07460W_A, PRP19, C3_07540C_A, C3_07550C_A, C3_07600W_A, HIR3, C3_07690C_A,
C3_07700W_A, C3_07740W_A, C3_07770C_A, C3_07800C_A, C3_07850W_A, C3_07900C_A, C3_07920W_A, C3_07940W_A, VMA6, C4_00210W_A, C4_00490W_A, C4_00660W_A, C4_00690C_A, C4_00710W_A, C4_00800W_A, C4_00810C_A, C4_00820W_A, C4_00840W_A, C4_00880W_A, C4_00910C_A, C4_00940W_A, C4_01220C_A, C4_01230C_A, C4_01420W_A, C4_01500W_A,
C4_01580C_A, C4_01590C_A, C4_01600C_A, C4_01610C_A, C4_01620C_A, C4_01630C_A, C4_01660W_A, C4_01820C_A, C4_01860C_A, C4_02090C_A, GPI14, C4_02170C_A, C4_02260C_A, C4_02400C_A, C4_02430W_A, C4_02450W_A, C4_02510W_A, SLX4, C4_02650C_A, C4_02780W_A, C4_02850W_A, C4_02930W_A, C4_02960W_A, C4_03040W_A, C4_03140C_A,
AIF1, C4_03400W_A, C4_03410W_A, C4_03480C_A, C4_03500C_A, C4_03690C_A, C4_03720C_A, C4_03730C_A, C4_03740W_A, C4_03780C_A, C4_03830W_A, C4_03950C_A, C4_04110W_A, C4_04230W_A, C4_04240C_A, C4_04250W_A, C4_04350W_A, C4_04390W_A, C4_04440W_A, C4_04510W_A, C4_04520W_A, C4_04720W_A, C4_04760C_A, C4_04810C_A, C4_04820C_A,
C4_05010W_A, C4_05160C_A, C4_05220C_A, C4_05230C_A, C4_05250W_A, C4_05260W_A, C4_05330C_A, C4_05350W_A, C4_05360C_A, C4_05650W_A, C4_05790W_A, C4_05980C_A, MZT1, NUM11, C4_06210C_A, C4_06280C_A, C4_06430C_A, CCJ1, C4_06680C_A, C4_06770W_A, C4_06790W_A, RVB1, C4_06840W_A, C4_06850C_A, C4_06950W_A,
C4_06960W_A, C4_07060W_A, C4_07080C_A, BRR2, C4_07130W_A, C4_07140W_A, C4_07150W_A, C4_07200C_A, C4_07210W_A, C4_07220C_A, C4_07260W_A, C5_00030W_A, C5_00040C_A, C5_00050W_A, C5_00060C_A, C5_00130C_A, C5_00150C_A, C5_00160W_A, C5_00170W_A, C5_00230C_A, C5_00260W_A, C5_00280C_A, C5_00310C_A, C5_00320W_A, C5_00350C_A,
C5_00380W_A, C5_00400C_A, C5_00780C_A, C5_00820W_A, C5_01000C_A, C5_01020C_A, C5_01050C_A, C5_01070C_A, PPR4, C5_01220W_A, C5_01540W_A, C5_01550C_A, C5_01590W_A, C5_01610W_A, C5_01710C_A, C5_01730W_A, C5_01960C_A, C5_02010C_A, C5_02020C_A, C5_02040W_A, DOP1, C5_02130W_A, C5_02350C_A, C5_02360C_A, C5_02590C_A,
C5_02620C_A, C5_02660C_A, C5_02730C_A, C5_02780W_A, C5_02810W_A, SPT8, C5_02990W_A, C5_03000C_A, C5_03100C_A, C5_03150W_A, C5_03170C_A, C5_03210C_A, C5_03290C_A, C5_03370C_A, LSM7, C5_03410C_A, C5_03430W_A, C5_03460C_A, C5_03550W_A, C5_03630C_A, C5_03650C_A, C5_03830C_A, C5_03850W_A, C5_03930C_A, C5_03970W_A,
C5_03980W_A, C5_04310W_A, C5_04350C_A, C5_04530W_A, C5_04540C_A, SPT4, C5_04710W_A, C5_04720C_A, C5_04790C_A, C5_04840C_A, C5_04860C_A, C5_04890C_A, C5_04900C_A, C5_04910W_A, C5_04950C_A, C5_04990W_A, C5_05000C_A, COR1, C5_05250C_A, C5_05270C_A, C5_05340W_A, C5_05350W_A, C6_00090W_A, RHT1, C6_00170C_A,
C6_00190W_A, C6_00260W_A, C6_00400C_A, C6_00540W_A, C6_00550W_A, C6_00770C_A, C6_00920W_A, AEP1, C6_01040C_A, C6_01120C_A, C6_01220C_A, C6_01330C_A, C6_01460C_A, PMP1, C6_01550C_A, C6_01560W_A, C6_01780C_A, C6_01890C_A, C6_01940W_A, C6_01960W_A, C6_01980C_A, C6_02090C_A, C6_02230W_A, C6_02290C_A, C6_02300C_A,
C6_02330W_A, C6_02350C_A, C6_02370C_A, C6_02380W_A, C6_02430W_A, C6_02460C_A, C6_02480W_A, C6_02690C_A, C6_02810C_A, C6_02880W_A, C6_02900C_A, C6_03070C_A, C6_03090W_A, EMF1, C6_03210C_A, C6_03220W_A, C6_03310W_A, C6_03440W_A, C6_03460W_A, C6_03550C_A, C6_03730C_A, PHO80, C6_03910C_A, C6_03990C_A, C6_04060W_A,
C6_04180W_A, C6_04290W_A, C6_04340W_A, C6_04450W_A, C6_04530C_A, C6_04560W_A, C7_00010C_A, C7_00070C_A, C7_00130W_A, C7_00160C_A, C7_00190W_A, C7_00210C_A, C7_00220W_A, C7_00230W_A, C7_00240W_A, C7_00330C_A, C7_00410C_A, C7_00490C_A, CTR9, C7_00630C_A, C7_00810W_A, C7_00910C_A, KEX1, C7_01000C_A, C7_01020C_A,
C7_01030C_A, C7_01160C_A, C7_01210C_A, C7_01230C_A, C7_01270C_A, C7_01350C_A, QCE1, C7_01380W_A, C7_01390W_A, C7_01400C_A, C7_01440W_A, C7_01490W_A, C7_01500W_A, C7_01570C_A, C7_01600W_A, C7_01610W_A, C7_01660C_A, C7_01740C_A, MCP1, C7_01950W_A, C7_02120C_A, C7_02340C_A, C7_02350C_A, C7_02460C_A, C7_02540W_A,
EPT1, DOA10, C7_02930C_A, SAP190, C7_03210W_A, C7_03270W_A, C7_03380W_A, C7_03400C_A, C7_03480W_A, C7_03500W_A, SDD3, C7_03660C_A, C7_03800W_A, C7_03850W_A, C7_03880C_A, C7_03890C_A, C7_03990C_A, C7_04120W_A, C7_04140C_A, C7_04150W_A, C7_04200C_A, CAC2, CAG1, CAM1, CAM1-1,
CAN3, CAR1, CAS4, CBF1, CBK1, CBP1, CBR1, CCC2, CCE1, CCR4, CCT2, CCT5, CCT6, CCT7, CCT8, CCW14, CDC10, CDC11, CDC12, CDC13, CDC14, CDC20, CDC21, CDC24, CDC28,
CDC3, CDC4, CDC43, CDC45, CDC46, CDC47, CDC5, CDC54, CDC6, CDC60, CDC7, CEF3, CET1, CEX1, CFL1, CFL11, CFL2, CFL4, CFL5, CGT1, CHA1, CHL4, CHO2, CHR1, CHS1,
CHS2, CHS3, CHS4, CHT1, CHT3, CIC1, CIS2, CIT1, CKB1, CKS1, CLA4, CLB2, CLB4, CNH1, CNS1, COX15, CPH1, CRK1, CR_00060C_A, NGS1, CR_00230W_A, CR_00380W_A, CR_00460C_A, VHR1, CR_00670C_A,
CR_00810W_A, CR_00910W_A, CR_01020C_A, CR_01070W_A, CR_01300W_A, NNF1, CR_01370C_A, CR_01410C_A, CR_01420W_A, GPI15, CR_01490C_A, CR_01570W_A, CR_01600C_A, CR_01670W_A, PRP24, CR_01710W_A, CR_01780W_A, BIO4, CR_01950W_A, FRK1, CR_02380C_A, CR_02420W_A, CR_02550C_A, CR_02620C_A, CR_02680W_A,
CR_02700W_A, CR_02770C_A, CR_02890C_A, ATG13, MRP21, CR_03020C_A, CR_03110W_A, CR_03340C_A, CR_03350C_A, CR_03360W_A, CR_03400W_A, CR_03430W_A, CR_03540W_A, CR_03660C_A, CR_03840C_A, CR_03940W_A, SEC63, CR_04110W_A, CR_04120C_A, CR_04140W_A, CR_04160C_A, CR_04170W_A, CR_04240C_A, CR_04270C_A, CR_04280C_A,
CR_04300W_A, CR_04390C_A, CR_04450C_A, CR_04580W_A, CR_04600W_A, CR_04650W_A, CR_04680C_A, CR_04750W_A, CR_04940W_A, BIR1, SAP155, CR_05160C_A, CR_05310W_A, CR_05330W_A, CR_05550C_A, CR_05640C_A, MDM36, CR_05840W_A, VPS75, CR_05910W_A, CR_06190C_A, CR_06330C_A, CR_06450W_A, CR_06500C_A, CR_06510W_A,
CR_06600C_A, CR_06630W_A, CR_06650C_A, CR_06680C_A, SPC97, CR_06840W_A, CR_07020W_A, CR_07080W_A, CR_07120C_A, CR_07170W_A, CR_07220C_A, CR_07310W_A, CR_07320C_A, CR_07340C_A, CR_07460C_A, CR_07470W_A, FUN30, CR_07670W_A, CR_07680C_A, CR_07690W_A, DBP6, CR_07760W_A, CR_08110W_A, CR_08280W_A, CR_08400C_A,
CR_08440W_A, CR_08450C_A, CR_08480C_A, CR_08500W_A, CR_08520C_A, CR_08580C_A, CR_08590W_A, CR_08640C_A, CR_08680C_A, CR_08900C_A, CR_08940W_A, CR_09110C_A, CR_09510C_A, STU2, CR_09530C_A, CR_09660W_A, CR_09740W_A, CR_09800C_A, CR_09810W_A, CR_09830W_A, GNP2, CR_10060W_A, CR_10140W_A, CR_10170C_A, CR_10260W_A,
CR_10290C_A, CR_10380C_A, CR_10400W_A, CR_10410C_A, CR_10440W_A, CR_10460W_A, CR_10470C_A, CR_10530W_A, VPS3, CR_10750C_A, CR_10830C_A, CSA1, CSA2, CSE4, CSI2, CSM3, CSR1, CTA24, CTA6, CTA9, CTF5, CTF8, CTP1, CUP1, CUP2,
CWT1, CYB5, CYC1, CYC3, CYS3, CYS4, CYT1, CZF1, DAD2, DAD3, DAD4, DAL1, DAL81, DAM1, DAP2, DBF4, DBP2, DBP3, DBP7, DBP8, DCC1, DCK1, DCR1, DED1, DED81,
DEF1, DES1, DFI1, DIM1, DIP2, DIP5, DJP1, DLD1, DOT1, DOT4, DPB2, DPB4, DPM2, DPP2, DPP3, DRE2, DRG1, DRS1, DTD2, DUN1, DUO1, DUR4, DUT1, DYN1, ECE1,
ECM1, ECM18, ECM33, ECM331, EDC3, EFB1, EFT2, EGD2, EHT1, EIF4E, ELF1, ELP3, EMC9, EMP24, EMP70, ENP1, ENP2, EPL1, ERB1, ERF1, ERG1, ERG10, ERG11, ERG12, ERG13,
ERG2, ERG24, ERG25, ERG251, ERG27, ERG28, ERG3, ERG4, ERG5, ERG6, ERG9, ERP5, ERV25, ERV29, ERV46, ESC4, ESP1, EST1, EXG2, EXO1, FAD2, FAD3, FAL1, FAR1, FAV1,
FAV2, FCY2, FCY21, FEN1, FEN12, FESUR1, FET33, FET34, FET99, FGR16, FGR23, FGR39, FGR41, FGR44, FGR6-1, FGR6-10, FGR6-3, FGR6-4, FHL1, FKH2, FLC3, FLO8, FLO9, FLU1, FMO2,
FMT1, FRP2, FRS1, FRS2, FTH2, FTR2, FUN12, FYV5, GAP1, GAP6, GAR1, GBP2, GCD11, GCD2, GCD6, GCD7, GCF1, GCN1, GCN20, GCN4, GCR3, GCV2, GDA1, GDE1, GDH3,
GFA1, GIN1, GIN4, GIT1, GIT2, GLE2, GLG2, GLN3, GLN4, GLT1, GNA1, GPA2, GPI1, GPI13, GPR1, GPX2, GRF10, GRX3, GSP1, GUA1, GUK1, GUS1, GUT2, GYP5, HAM1,
HAP31, HAS1, HAT2, HBR1, HBR3, HCA4, HCH1, HCM1, HCR1, HDA1, HEM1, HEM3, HEM4, HEX1, HFL1, HFL2, HGC1, HGH1, HGT1, HGT10, HGT13, HGT2, HGT20, HGT6, HHF1,
HHF22, HHO1, HHT2, HHT21, HIP1, HIS4, HMG1, HMO1, HMT1, HNM1, HOF1, HOM3, HOS2, HPT1, HRR25, HST1, HST3, HSX11, HTA1, HTA2, HTA3, HTB1, HTS1, HUT1, HWP1,
HYR1, HYS2, IDI1, IDP2, IFF3, IFF9, IFM1, IFR1, IHD1, ILS1, ILV3, IMG2, IMH3, IMP4, INO2, INT1, IPK1, IPT1, IQG1, IRO1, IRR1, IRS4, ISA1, ISW2, ITS1,
JIP5, KAR3, KAR4, KAR9, KCH1, KEL1, KEX2, KGD1, KGD2, KIP1, KIP2, KIP3, KIP4, KRE30, KRE9, KRR1, KRS1, KSR1, KTI12, KTR2, LAB5, LAC1, LAG1, LAS1, LCB2,
LEA1, LEU3, LEU5, LIG1, LMO1, LPI9, LRG1, LSC2, LTE1, LTV1, LYS143, LYS21, LYS4, MAE1, MAK16, MAK21, MAK5, MAL31, MAS2, MCD1, MCD4, MCI4, MCM1, MCM2, MCM3,
MCM6, MSC7, MCT1, MDG1, MDJ1, MDM10, MDN1, MEA1, MEC3, MED15, MED17, MEF2, MES1, MET13, MET2, MEU1, MEX67, MFG1, MGM101, MIF2, MIH1, MIS11, MIS12, MKK2, MLC1,
MLP1, MLT1, MMS22, MNN11, MNN14, MNN15, MNN2, MNN9, MPP10, C5_01700W_A, MPS1, MRP17, MRP20, MRP7, MRPL10, MRPL27, MRPL3, MRPL33, MRPL37, MRPL40, MRPL8, MRPS9, MRR2, MRT4, MSB1,
MSB2, MSF1, MSH3, MSH6, MSI3, MSK1, MSS116, MST1, MSU1, MSW1, MTG1, MTG2, MTLALPHA1, MTM1, MTO1, MTR2, MTS1, MUQ1, MVD, MYO1, MYO2, NAG3, NAM7, NAN1, NAR1,
NAT5, NCS2, NDH51, NDT80, NEP1, NHP2, NHP6A, NIP1, NIP7, NMA111, NMD3, NMD5, NOC2, NOC4, NOG1, NOG2, NOP1, NOP10, NOP13, NOP14, NOP15, NOP4, NOP5, NOP6, NOP8,
NOT3, NOT5, NPL3, NPL6, NRP1, NSA1, NSA2, NUC2, NUF2, NUP188, NUP49, NUP84, NUP85, OCH1, OGG1, OLE2, OPI3, OPT4, OPT6, OPY2, ORC1, ORC3, PAM16, PAM17, PAM18,
PAN6, PBP2, PBS2, PDC12, PDR17, PDS5, PEA2, PEL1, PES1, PET127, PGA14, PGA15, PGA18, PGA26, PGA34, PGA38, PGA4, PGA45, PGA46, PGA54, PGA56, PGA61, PHA2, PHM7, PHO13,
PHO23, PHO4, PHO87, PHO88, PHO89, PHR1, PIF1, PLB2, PLB5, PLD1, PMA1, PMR1, PMT5, PMT6, POL1, POL2, POL30, POL32, POL5, POL93, POM152, POP3, POP4, POX1, PPT1,
PRI2, PRN1, PRN2, PRN3, PRO2, PRP22, PRP39, PRP45, PRP8, PRS, PRS5, PRT1, PSF1, PSF2, PSO2, PSY2, PTC7, PTC8, PTH1, PTK2, PTR22, PUF3, PUS4, PUS7, PUT1,
PUT2, PWP1, PWP2, PZF1, QCR8, QCR9, QDR2, RAC1, RAD18, RAD51, RAD52, RAD53, RAD54, RAD59, RAS1, RAT1, RAX1, RBF1, RBT4, RCA1, RCE1, RFC3, RCL1, RDH54, RDN58,
REG1, REI1, REP1, RFA2, RFC2, RFC4, RFC5, RFX2, RHD2, RHO1, RHO2, RHO3, RIA1, RIM1, RIM13, RIM2, RIM21, RIO2, RIP1, RIT1, RIX7, RKI1, RLI1, RLP24, RMP1,
RMS1, RNA1, RNH1, RNH35, RNR1, RNR21, ROM2, RPA12, RPA135, RPA190, RPA34, RPB11, RPB4, RPB7, RPC11, RPC19, RPC31, RPC40, RPC53, RPF1, RPF2, RPG1A, RPL10, RPL10A, RPL11,
RPL12, RPL13, RPL14, RPL15A, RPL16A, RPL17B, RPL18, RPL19A, RPL2, RPL20B, RPL21A, RPL23A, RPL24A, RPL25, RPL27A, RPL28, RPL29, RPL3, RPL30, RPL32, RPL35, RPL37B, RPL38, RPL39, RPL40B,
RPL42, RPL43A, RPL4B, RPL5, RPL6, RPL7, RPL82, RPL8B, RPL9B, RPM2, RPO21, RPO26, RPO41, RPP0, RPP1A, RPP1B, RPP2A, RPP2B, RPS1, RPS10, RPS12, RPS13, RPS14B, RPS15, RPS16A,
RPS17B, RPS18, RPS19A, RPS20, RPS21, RPS21B, RPS22A, RPS23A, RPS24, RPS25B, RPS26A, RPS27, RPS28B, RPS3, RPS30, RPS4A, RPS5, RPS6A, RPS7A, RPS8A, RPS9B, RRN11, RRN3, RRP15, RRP42,
RRP6, RRP8, RRP9, RRS1, RSM22, RSR1, RTT109, RVB2, SAC7, SAH1, SAM2, SAM4, SAP10, SAP5, SAP6, SAS10, SAS2, SCH9, SCS7, SCW11, SDA1, SDC1, SDH12, SDH2, SDH4,
SEC62, SEF1, SEF2, SEH1, SEN1, SEN2, SEO1, SEP7, SER2, SES1, SET2, SET6, SFH5, SFI1, SFL2, SGD1, SGO1, SGS1, SGT1, SHE3, SHM1, SIK1, SIR2, SIZ1, SKO1,
SLD5, SLF1, SLN1, SLR1, SMC1, SMC2, SMC3, SMC4, SMC5, SMC6, SMD2, SMI1, SMM1, SMP3, SMX4, SNF2, SNF5, SNG3, SNG4, SNO1, SNR52, SNZ1, SOD5, SOD6, SOF1,
SOG2, SPB1, SPB4, SPC34, SPC98, SPE1, SPE3, SPF1, SPL1, SPO7, SPO75, SPT6, SRB1, SRD1, SRP40, SRR1, SRT1, SSA2, SSB1, SSC1, SSF1, SSH1, SSN6, SSO2, SSP96,
SSZ1, STB3, STB5, STD1, STE18, STE24, STN1, STT3, SUA71, SUI2, SUI3, SUN41, SUP35, SUR2, SUR7, SUV3, SWD1, SWD2, SWE1, SWI1, SWI4, SWI6, SWR1, SYG1, TAZ1,
TBF1, TCP1, TEC1, TEM1, TEN1, THG1, THI20, THR1, THR4, THS1, TIF, TIF11, TIF3, TIF34, TIF35, TIF5, TIM13, TIM22, TIM23, TIM44, TIM50, TIM54, TIM8, TLO9, TMA19,
TOM20, TOM22, TOM40, TOM6, TOM7, TOM70, TOP1, TOP2, TOS1, TOS4, TPK1, TPM2, TRA1, TRK1, TRM1, TRM12, TRM2, TRM9, TRP2, TRP3, TRP4, TRP5, TRR1, TRY3, TSR1,
TSR2, TUB1, TUB2, TUB4, TUF1, TUS1, TYS1, UAP1, UBA2, UBA4, UBI3, UBP1, UBP13, ULP1, UME6, UPC2, URA2, URA3, URA5, URA7, URE2, URK1, USO1, USO5, USO6,
UTP13, UTP15, UTP18, UTP20, UTP21, UTP22, UTP4, UTP5, UTP8, UTP9, UTR2, VAC7, VAC8, VAM3, VAN1, VAS1, VID21, VPS1, VTC3, WBP1, WHI3, WOR1, WOR2, WOR3, WOR4,
WRS1, YAH1, YBN5, YCG1, YCK2, YCS4, YDJ1, YEA4, YFH1, YMC1, YML6, YNK1, YOR1, YPS7, YPT1, YPT7, YRB1, YST1, YTM1, YVH1, ZCF17, ZCF2, ZCF20, ZCF22, ZCF23,
ZCF3, ZCF35, ZCF8, ZDS1, ZPR1, ZUO1, tE(UUC)1

RNA-seq analysis - TF Over-expression vs WT (indirect evidence; PMID 39078139). Strain SC5314. Condition: Grown overnight in 5 mL YPD at 30 °C, then inoculated into RPMI-1640 + 10% FBS for planktonic growth (OD600 = 0.2; 37 °C, 225 rpm, 4 h) (wild type strain undergo filamentous growth condition). Transcription factor gene overexpression. Genes positively regulated (2005):
AAP1, AAT21, AAT22, ABD1, ABP1, ACB1, ACC1, ACF2, ACH1, ACS1, ACS2, ACT1, ADAEC, ADH1, ADH2, ADH5, ADP1, AFG1, AGT1, AGO1, AGP3, AHP1, AHP2, AKR1, ALD5,
ALD6, ALG8, ALK2, ALP1, ALR1, ALS1, ALS2, ALS4, ALS5, ALS6, ALS9, ALT1, AMO1, AMO2, AMS1, ANT1, AOX1, APA2, APE2, APG7, APL4, APL5, APN1, APR1, APS3,
AQY1, ARA1, ARC15, ARC18, ARC19, ARC35, ARC40, ARD, ARE2, ARF1, ARG1, ARG2, ARG3, ARG4, ARG5,6, ARG8, ARO10, ARP2, ARP3, ARP8, ASH1, ASR1, ASR2, ASR3, ATC1,
ATF1, ATG1, ATG15, ATG9, ATM1, ATO2, ATO5, ATP1, ATP14, ATP17, ATP18, ATP2, ATP20, ATP3, ATP4, ATP5, ATP7, ATS1, AUT7, AVT4, AYR1, AYR2, BAT21, BAT22, BBC1,
BCY1, BET2, BGL2, BGL22, BIO32, BLM3, BLP1, BMT1, BMT3, BMT4, BMT8, BNA4, BPH1, BRO1, BUB3, BUD14, BUD5, BUL1, BUL4, BZZ1, C1_00030C_A, C1_00190C_A, C1_00210C_A, C1_00320W_A, C1_00410C_A,
C1_00420W_A, ATG18, C1_00470C_A, C1_00530C_A, C1_00580W_A, C1_00630W_A, C1_00760W_A, C1_00820W_A, C1_00860W_A, C1_00880W_A, GEM1, TSC13, GAC1, C1_01210W_A, C1_01220C_A, C1_01250W_A, C1_01340C_A, C1_01360C_A, C1_01460W_A, C1_01490W_A, C1_01540W_A, C1_01610C_A, C1_01630W_A, C1_01710W_A, C1_01750W_A,
C1_01840C_A, C1_01890C_A, C1_01900C_A, C1_01930W_A, C1_02020W_A, C1_02040C_A, C1_02060W_A, C1_02090C_A, C1_02310C_A, C1_02370C_A, C1_02440C_A, C1_02470W_A, MNN43, MNN44, PMP5, C1_02720W_A, C1_02740C_A, C1_02770W_A, C1_02780W_A, C1_02890C_A, ATG17, C1_02970W_A, TCB3, C1_03120W_A, C1_03150C_A,
C1_03240W_A, C1_03270W_A, C1_03330C_A, C1_03430W_A, SIP3, C1_03460C_A, C1_03510C_A, C1_03660W_A, C1_03720C_A, C1_03750W_A, C1_03840W_A, CIS308, C1_03910C_A, C1_03990W_A, C1_04090C_A, C1_04110W_A, C1_04160C_A, RPN13, C1_04350C_A, C1_04360C_A, C1_04430C_A, C1_04440W_A, C1_04460C_A, C1_04470C_A, C1_04560W_A,
C1_04590W_A, REC8, C1_04700C_A, C1_04800C_A, C1_04840C_A, C1_04850C_A, C1_04860W_A, C1_04910C_A, C1_04930C_A, C1_04940C_A, C1_05010C_A, C1_05160C_A, C1_05200C_A, C1_05250W_A, C1_05370C_A, C1_05440C_A, C1_05450W_A, C1_05520W_A, C1_05540C_A, C1_05670W_A, C1_05750C_A, C1_05890W_A, C1_05990C_A, C1_06030C_A, C1_06320W_A,
C1_06340W_A, C1_06350W_A, C1_06400C_A, C1_06410W_A, C1_06560W_A, NAA20, C1_06660W_A, C1_06670W_A, KIN28, C1_06720C_A, C1_06750W_A, C1_06920C_A, RTT102, C1_07100C_A, C1_07160C_A, C1_07220W_A, C1_07390W_A, C1_07450W_A, C1_07480C_A, C1_07530W_A, C1_07590C_A, C1_07640C_A, C1_07660W_A, C1_07690C_A, C1_07840W_A,
OSH2, C1_08240C_A, C1_08340C_A, C1_08350C_A, C1_08490W_A, C1_08530W_A, C1_08610C_A, PRP11, C1_08770W_A, C1_08780W_A, C1_08860C_A, C1_08890C_A, C1_08900W_A, C1_09000W_A, C1_09060C_A, C1_09070W_A, C1_09110W_A, C1_09220W_A, C1_09240C_A, C1_09300C_A, C1_09310C_A, C1_09340C_A, EFR3, C1_09470C_A, C1_09520C_A,
C1_09540W_A, C1_09550W_A, C1_09610W_A, C1_09650W_A, C1_09750W_A, C1_09770W_A, C1_09780C_A, CUB1, C1_09930W_A, C1_09940W_A, C1_09950C_A, C1_09980C_A, HNV1, C1_10060C_A, C1_10090C_A, C1_10110W_A, C1_10120C_A, C1_10140C_A, C1_10230C_A, C1_10240C_A, C1_10280C_A, C1_10310W_A, C1_10340W_A, C1_10350C_A, C1_10360C_A,
GPC1, C1_10520W_A, C1_10560C_A, C1_10580C_A, TCB1, C1_10730W_A, C1_10820C_A, C1_10980W_A, C1_11010C_A, C1_11100W_A, C1_11120C_A, C1_11200W_A, C1_11260C_A, C1_11270W_A, C1_11290W_A, C1_11320C_A, C1_11510C_A, C1_11530C_A, C1_11610C_A, C1_11670W_A, YSF3, C1_11690W_A, C1_11720W_A, C1_11800C_A, C1_11850W_A,
C1_11890W_A, C1_11920W_A, C1_11950W_A, C1_11970C_A, CWP419, C1_12000C_A, C1_12140W_A, C1_12170C_A, C1_12180C_A, C1_12370W_A, C1_12400C_A, C1_12580W_A, MMS2, C1_12710C_A, RIB7, C1_12830C_A, C1_12840W_A, C1_12880C_A, C1_12920C_A, C1_12930C_A, C1_12940C_A, C1_13190W_A, C1_13240W_A, C1_13260W_A, C1_13270W_A,
C1_13390W_A, C1_13430C_A, C1_13590W_A, C1_13650C_A, C1_13690C_A, C1_13790C_A, ZMS1, C1_14030W_A, C1_14050C_A, C1_14060W_A, C1_14180W_A, C1_14190C_A, C1_14250C_A, C1_14320C_A, RPN11, C1_14470W_A, C1_14500C_A, C1_14560C_A, C2_00180C_A, C2_00190C_A, C2_00320W_A, C2_00350W_A, C2_00360C_A, C2_00510W_A, C2_00550W_A,
C2_00630C_A, C2_00740C_A, C2_00750W_A, C2_00760C_A, C2_00770W_A, C2_00880W_A, C2_00920W_A, C2_00940W_A, C2_01190C_A, C2_01230W_A, C2_01310W_A, RPN9, ENT2, C2_01530C_A, C2_01540W_A, C2_01650W_A, C2_01660C_A, C2_01680C_A, C2_01750C_A, C2_01870C_A, C2_01900C_A, C2_01920C_A, C2_02020W_A, C2_02090W_A, C2_02110C_A,
C2_02130C_A, C2_02220C_A, C2_02230C_A, C2_02260W_A, C2_02290C_A, C2_02330W_A, C2_02410W_A, VAM6, C2_02490C_A, C2_02500W_A, SDH8, BNA32, C2_02700C_A, ECS3, MUD2, C2_02800W_A, C2_02920W_A, BNA31, C2_03140C_A, C2_03150C_A, C2_03170W_A, C2_03210W_A, C2_03260W_A, C2_03290W_A, C2_03340W_A,
C2_03360W_A, C2_03500W_A, C2_03630W_A, MNN42, C2_03700W_A, C2_03760C_A, C2_03780C_A, C2_03900C_A, C2_03910C_A, C2_03970W_A, C2_04000C_A, C2_04110W_A, C2_04130W_A, RIM111, C2_04320W_A, C2_04330C_A, C2_04340C_A, C2_04380C_A, C2_04410W_A, C2_04430W_A, C2_04440W_A, C2_04450W_A, C2_04480W_A, C2_04490W_A, C2_04670W_A,
C2_04750W_A, C2_04830W_A, C2_04850C_A, C2_05060C_A, C2_05130W_A, C2_05390C_A, ECS2, C2_05560W_A, C2_05570C_A, C2_05640W_A, OSH4, C2_05760C_A, C2_05800C_A, C2_05810W_A, C2_05990C_A, C2_06040C_A, C2_06140C_A, C2_06430C_A, C2_06510W_A, C2_06570C_A, SKY2, C2_06630C_A, C2_06710W_A, C2_06770W_A, C2_06780C_A,
C2_06890C_A, C2_06990W_A, ZTA1, C2_07080C_A, C2_07250C_A, C2_07270W_A, C2_07410W_A, C2_07440C_A, C2_07610C_A, C2_07620W_A, C2_07630C_A, C2_07640W_A, C2_07740W_A, C2_07760W_A, C2_07770C_A, C2_07790C_A, C2_08060W_A, C2_08160C_A, C2_08170W_A, C2_08200W_A, C2_08260W_A, YCK22, C2_08330W_A, C2_08340C_A, C2_08390W_A,
C2_08400C_A, C2_08420W_A, C2_08460C_A, C2_08510W_A, C2_08520C_A, C2_08580W_A, C2_08620W_A, C2_08660C_A, C2_08690C_A, C2_08700C_A, C2_08770C_A, C2_08830W_A, FPK1, C2_08920W_A, RPN12, C2_09030W_A, C2_09070C_A, C2_09280C_A, RHA1, C2_09590C_A, C2_09620W_A, C2_09650W_A, C2_09710C_A, C2_09810C_A, C2_09820W_A,
C2_09860C_A, C2_09930W_A, C2_09960W_A, C2_09980W_A, C2_10000C_A, C2_10010C_A, C2_10050W_A, C2_10060C_A, C2_10070W_A, ECS1, C2_10170C_A, C2_10200W_A, MET32, C2_10600W_A, C2_10630W_A, C2_10650W_A, C2_10670W_A, C3_00050C_A, C3_00210C_A, C3_00360W_A, C3_00390W_A, C3_00400C_A, C3_00630W_A, EIS1, C3_00910W_A,
C3_00940W_A, C3_00990C_A, C3_01020W_A, C3_01050C_A, C3_01060W_A, C3_01100W_A, C3_01130C_A, C3_01140W_A, C3_01170W_A, C3_01230C_A, C3_01280W_A, C3_01620W_A, C3_01720C_A, C3_01820W_A, C3_01970C_A, C3_02060W_A, C3_02080W_A, C3_02120W_A, C3_02140C_A, C3_02340W_A, C3_02360C_A, C3_02410C_A, C3_02570W_A, C3_02580C_A, C3_02690C_A,
C3_02750W_A, C3_02870C_A, C3_02920W_A, C3_03080W_A, C3_03370C_A, C3_03380W_A, C3_03410C_A, C3_03430C_A, C3_03470W_A, C3_03510C_A, C3_03530W_A, PHB12, C3_03680W_A, C3_03690W_A, C3_03740W_A, C3_03760W_A, C3_03920W_A, C3_03980C_A, C3_04100W_A, C3_04130W_A, C3_04190W_A, C3_04330C_A, C3_04460W_A, C3_04650W_A, C3_04790W_A,
C3_04800C_A, C3_04840C_A, C3_04920C_A, C3_04970C_A, C3_05020W_A, C3_05080W_A, C3_05090C_A, C3_05280C_A, C3_05290C_A, C3_05300C_A, C3_05330C_A, C3_05360C_A, C3_05410W_A, RTK1, C3_05550C_A, C3_05840W_A, C3_05850W_A, C3_06040W_A, C3_06110C_A, C3_06170C_A, C3_06270C_A, C3_06280W_A, C3_06290W_A, C3_06350W_A, C3_06490W_A,
C3_06520C_A, C3_06530W_A, C3_06600C_A, C3_06610W_A, C3_06680C_A, C3_06710W_A, C3_06730W_A, C3_06800C_A, C3_06810W_A, C3_06860C_A, C3_06920W_A, C3_06940W_A, C3_06950W_A, C3_07030C_A, C3_07070C_A, C3_07100C_A, C3_07120W_A, C3_07170C_A, C3_07240W_A, C3_07330W_A, C3_07350W_A, C3_07380W_A, C3_07450C_A, EVP1, C3_07490W_A,
C3_07580W_A, C3_07590W_A, C3_07670W_A, C3_07760C_A, C3_07840C_A, C4_00050W_A, C4_00060W_A, C4_00080C_A, C4_00100C_A, C4_00170W_A, C4_00190W_A, C4_00260W_A, C4_00290C_A, C4_00320C_A, C4_00390W_A, C4_00410W_A, C4_00470C_A, C4_00500W_A, MMM1, C4_00590C_A, C4_00680W_A, YPP1, C4_00860C_A, C4_00950C_A, C4_01020C_A,
C4_01140C_A, C4_01290W_A, C4_01300W_A, C4_01510W_A, TAP42, C4_01730C_A, C4_01780C_A, ATG11, C4_01830C_A, C4_01840C_A, C4_01950W_A, C4_01970W_A, C4_02040W_A, C4_02150C_A, C4_02160C_A, C4_02190C_A, C4_02200C_A, C4_02210W_A, HQD2, C4_02330C_A, C4_02340W_A, C4_02420C_A, PRE7, C4_02620C_A, C4_02660W_A,
C4_02740W_A, C4_02860W_A, C4_02920W_A, C4_03000C_A, MGM1, C4_03050C_A, C4_03090W_A, DNF3, C4_03200C_A, C4_03300C_A, CPD2, C4_03490C_A, C4_03530W_A, C4_03600C_A, C4_03710C_A, C4_03760W_A, C4_03810W_A, C4_03920W_A, C4_04090C_A, C4_04120C_A, C4_04140W_A, C4_04330C_A, C4_04600C_A, C4_04670C_A, C4_04750W_A,
C4_04800W_A, C4_04860W_A, C4_04970C_A, C4_04990C_A, HUB1, C4_05080C_A, C4_05390W_A, C4_05400C_A, C4_05440C_A, C4_05590W_A, SEG1, C4_05730W_A, C4_05800C_A, C4_05810W_A, C4_05870C_A, C4_05890W_A, C4_05970W_A, C4_06230C_A, C4_06240W_A, C4_06360C_A, C4_06370C_A, C4_06420W_A, C4_06440C_A, C4_06470W_A, C4_06650W_A,
C4_06690C_A, C4_06730C_A, C4_06860C_A, SEM1, MNN46, C4_07010C_A, C4_07020C_A, C4_07040W_A, C5_00090C_A, C5_00100C_A, C5_00140C_A, C5_00330C_A, C5_00390C_A, C5_00510W_A, UBC13, DNF2, C5_00580W_A, C5_00600C_A, C5_00750C_A, C5_00760W_A, C5_00800C_A, SET5, C5_01090C_A, C5_01190W_A, C5_01200W_A,
C5_01230C_A, C5_01260W_A, C5_01310W_A, C5_01350W_A, C5_01410C_A, C5_01420W_A, C5_01440C_A, C5_01880C_A, C5_01900C_A, INP54, C5_01930W_A, C5_02110W_A, C5_02140C_A, C5_02210W_A, C5_02220C_A, PRE4, SRG1, C5_02450W_A, C5_02500C_A, C5_02510C_A, C5_02520W_A, C5_02560C_A, C5_02680W_A, C5_02690W_A, C5_02830W_A,
C5_02920W_A, C5_03030W_A, C5_03040W_A, C5_03300C_A, C5_03440W_A, C5_03470C_A, C5_03490C_A, C5_03510C_A, C5_03520W_A, C5_03530C_A, C5_03560W_A, C5_03670C_A, C5_03710C_A, C5_03730W_A, C5_03740W_A, C5_03770C_A, C5_03780C_A, C5_03800W_A, C5_03840W_A, C5_03910C_A, C5_03960W_A, C5_04010C_A, C5_04050W_A, C5_04170W_A, C5_04260W_A,
C5_04300C_A, C5_04320C_A, C5_04330W_A, C5_04410C_A, C5_04420W_A, C5_04470C_A, C5_04480C_A, C5_04550W_A, C5_04870W_A, C5_04920C_A, C5_04940W_A, C5_04960W_A, C5_04980W_A, C5_05070W_A, C5_05130C_A, C5_05150C_A, C5_05440C_A, C5_05460C_A, C5_05510C_A, C6_00210W_A, C6_00230W_A, C6_00240C_A, C6_00250W_A, C6_00290W_A, C6_00310W_A,
C6_00360C_A, C6_00430C_A, C6_00500C_A, C6_00660C_A, C6_00680C_A, C6_00700C_A, C6_00710W_A, C6_00760W_A, C6_00800C_A, GPX31, C6_00900C_A, AIP5, C6_00930C_A, C6_00940C_A, C6_00980C_A, C6_01210W_A, C6_01370W_A, C6_01420C_A, C6_01450C_A, C6_01490C_A, C6_01590W_A, C6_01620W_A, GBU1, C6_01750C_A, C6_02020C_A,
C6_02030C_A, SLM2, C6_02180W_A, C6_02200C_A, C6_02210W_A, C6_02280W_A, C6_02410W_A, C6_02420W_A, C6_02530C_A, C6_02560W_A, C6_02580W_A, C6_02620C_A, VPS9, C6_02660C_A, C6_02680W_A, C6_02720C_A, C6_02800W_A, C6_02940C_A, C6_02950C_A, C6_02970C_A, C6_02980C_A, C6_03050C_A, C6_03150C_A, C6_03180C_A, C6_03240W_A,
C6_03260W_A, C6_03290W_A, C6_03320W_A, C6_03330C_A, C6_03370W_A, C6_03470W_A, C6_03520C_A, C6_03540W_A, CCZ1, C6_03590C_A, C6_03620C_A, C6_03780C_A, C6_03800C_A, C6_03820C_A, C6_03880W_A, C6_03950C_A, C6_03960W_A, C6_04080W_A, C6_04100W_A, C6_04110W_A, C6_04140C_A, C6_04190C_A, C6_04250W_A, C6_04280W_A, C6_04400W_A,
C6_04410C_A, C6_04420W_A, C6_04470C_A, C6_04480C_A, C6_04650W_A, C7_00060C_A, C7_00150W_A, C7_00260C_A, C7_00300W_A, C7_00310C_A, C7_00340C_A, C7_00350C_A, C7_00380W_A, C7_00420C_A, C7_00580C_A, C7_00600C_A, C7_00610C_A, INP52, C7_00790W_A, C7_00850W_A, GDA100, C7_00880C_A, C7_00920C_A, MSC3, C7_01320W_A,
C7_01430C_A, C7_01480W_A, C7_01510W_A, C7_01680C_A, C7_01690W_A, C7_01700W_A, C7_01710W_A, C7_01930C_A, C7_01940C_A, C7_01960W_A, C7_02090C_A, C7_02100W_A, C7_02140W_A, C7_02170C_A, C7_02220C_A, C7_02310C_A, C7_02370W_A, C7_02430C_A, C7_02450W_A, C7_02520W_A, C7_02530C_A, C7_02610C_A, C7_02630W_A, C7_02660C_A, C7_02850W_A,
C7_02960C_A, C7_03030W_A, C7_03140W_A, C7_03150W_A, C7_03160W_A, C7_03240W_A, C7_03260C_A, C7_03280C_A, C7_03310W_A, C7_03370C_A, C7_03460W_A, C7_03550C_A, C7_03560W_A, C7_03580C_A, C7_03590C_A, C7_03680W_A, C7_03730C_A, C7_03780C_A, C7_03820C_A, C7_03830C_A, C7_03860W_A, C7_03970C_A, C7_04090C_A, ENV7, C7_04210C_A,
